Relations of Homo sapiens CES2 in Comparative Toxicogenomics Database, through Pathway Commons
Pathway Commons computed the links between genes from records about chemicals. Many just mean that two genes share a chemical or a treatment in the cited papers.

CES2 catalyses a step that follows the step catalysed by ACHE [PMID 8930175, 9169443, 30080993]; AKR1C3 [PMID 21049984]; BCHE [PMID 8930175, 9169443, 30080993]; CES1 [PMID 8930175, 9169443, 9311626]; IL10 [PMID 12548226, 21049984]; IL1A [PMID 21049984, 21513769]; IL1B [PMID 12548226, 21049984]; TNF [PMID 1993070, 19092986, 21049984].
CES2 catalyses a step that precedes the step catalysed by ABCB1 [PMID 8930175, 11716702, 12171891, 15592324, 15655543, 16203781 and 2 more]; ABCC4 [PMID 11716702, 12171891, 15592324, 15827327, 16203781, 16271446]; ABCG2 [PMID 11716702, 12171891, 15592324, 15655543, 15695404, 16203781 and 1 more]; ACHE [PMID 8930175, 30080993]; APP [PMID 21049984, 28721267]; ATP7A [PMID 11716702, 12171891, 15592324, 16203781, 16271446, 17510416]; BCHE [PMID 8930175, 30080993]; F2 [PMID 16293890, 21049984]; PLA2G4A [PMID 21049984]; PTGS1 [PMID 20933508, 21049984]; PTGS2 [PMID 8621535, 18840450, 21049984]; TBXAS1 [PMID 21049984]; TNF [PMID 1515551, 21049984]; UGT1A1 [PMID 8930175, 12920162]; UGT1A10 [PMID 8930175, 12920162]; UGT1A3 [PMID 8930175, 12920162]; UGT1A6 [PMID 3705620, 5013373, 7206363, 8930175, 9144407, 12920162 and 7 more]; UGT1A8 [PMID 8930175, 12920162]; UGT1A9 [PMID 8930175, 12920162]; UGT2B7 [PMID 8930175, 11186130, 12756209, 12920162, 15286053, 15611481 and 1 more].
CES2 changes the state of ALOX5 [PMID 7577949, 21049984]; ARL6IP5 [PMID 8930175, 21600884]; BCL2 [PMID 8930175, 20190558]; BECN1 [PMID 8930175, 20190558]; BID [PMID 8930175, 11590188, 11716702, 12171891, 15592324, 15754201 and 7 more]; CASP1 [PMID 11716702, 12171891, 15592324, 16203781, 16271446, 26431797]; CASP3 [PMID 8930175, 11716702, 12171891, 15592324, 16203781, 16271446 and 8 more]; CASP8 [PMID 11716702, 12171891, 15592324, 16203781, 16271446, 18182997]; CASP9 [PMID 11716702, 12171891, 15592324, 16203781, 16271446, 18182997]; CCL8 [PMID 8930175, 20564181]; CES1 [PMID 8930175, 9311626]; CXCL8 [PMID 21049984, 21457203]; CYCS [PMID 8930175, 19292871]; FGF2 [PMID 8930175, 20564181]; IL1B [PMID 11716702, 12171891, 15592324, 16203781, 16271446, 34699766]; IL33 [PMID 11716702, 12171891, 15592324, 16203781, 16271446, 34699766]; IL6 [PMID 8930175, 20436887, 20564181, 21049984, 21457203]; INS [PMID 17192482, 21049984]; KRT18 [PMID 11716702, 12171891, 15592324, 15754201, 16203781, 16271446]; MMP13 [PMID 16185265, 21049984]; MMP2 [PMID 11716702, 12171891, 15592324, 16185265, 16203781, 16271446 and 2 more]; MMP9 [PMID 11716702, 12171891, 15592324, 16185265, 16203781, 16271446 and 2 more]; MPO [PMID 3111576, 21049984]; NOX1 [PMID 20832062, 21049984]; NR1H4 [PMID 15307955, 21049984].
CES2 changes the state of OPRD1 [PMID 8930175, 21600884]; OPRM1 [PMID 226904, 2557556, 3011487, 3015659, 6131355, 8930175 and 8 more]; PARP1 [PMID 10403056, 19540902, 21049984, 21132278]; PLAU [PMID 11716702, 12171891, 15592324, 16203781, 16271446, 36191607]; PLAUR [PMID 11716702, 12171891, 15592324, 16203781, 16271446, 36191607]; PPARA [PMID 10403814, 15491415, 21049984]; PTGS2 [PMID 9146894, 21049984]; PTK2 [PMID 8930175, 10534122, 11590188, 11716702, 11751522, 12171891 and 16 more]; RXRA [PMID 16258897, 21049984]; TGFA [PMID 11716702, 12171891, 15592324, 15723263, 16203781, 16271446]; TLR4 [PMID 8930175, 20178837]; TNF [PMID 11716702, 12171891, 15592324, 16203781, 16271446, 34699766]; TOP1 [PMID 11716702, 12171891, 15592324, 15655543, 16203781, 16271446]; TP53 [PMID 11716702, 12171891, 15592324, 16203781, 16271446, 35435491]; XIAP [PMID 11716702, 11751522, 12171891, 15592324, 16203781, 16271446].
CES2 controls consumption of (2-nitrophenyl)acetic acid [PMID 23123248]; (4-nitrophenyl)acetic acid [PMID 11950785]; 4-methylumbelliferyl acetate [PMID 9169443]; 6-Acetylmorphine [PMID 8930175, 9169443]; acetylsalicylic acid [PMID 9300133, 18983829]; aniracetam [PMID 9300133]; bifenthrin [PMID 19249324]; bis(2-ethylhexyl) phthalate [PMID 36657734]; cannabinoid [PMID 35788413]; capecitabine [PMID 15687373]; cocaine [PMID 7980644, 9169443, 12725862]; codeine [PMID 8930175, 25445008]; cyfluthrin [PMID 19249324]; cypermethrin [PMID 16359636]; dibutyl phthalate [PMID 36657734]; heroin [PMID 8930175, 9169443, 25445008]; irinotecan [PMID 10728672, 11716702, 12171891, 12171903, 14581373, 15100172 and 5 more]; oxybutynin [PMID 9300133]; permethrin [PMID 16359636, 16387282, 18983829, 19249324]; procaine [PMID 9300133, 15475733]; prostaglandin F2alpha [PMID 21049984]; tetramethrin [PMID 19249324].
CES2 controls expression of SULT2A1 [PMID 19249324].
CES2 controls production of 5'-Deoxy-5-fluorocytidine [PMID 15687373]; 6-Acetylmorphine [PMID 8930175]; arachidonic acid [PMID 21049984]; irinotecan [PMID 11716702, 12171891, 15592324, 16203781, 16271446]; morphine [PMID 8930175].
CES2 has its expression controlled by CAT [PMID 21951919]; NR1I2 [PMID 17003103]; TP53 [PMID 16963839].
CES2 has its state changed by CYP2A6 [PMID 11376561, 16963839, 18212800]; IFNA1 [PMID 16568373, 16963839]; IFNA13 [PMID 16568373, 16963839]; IFNG [PMID 16568373, 16963839]; TNFSF10 [PMID 11750847, 16963839].
CES2 is affected by 1-naphthyl isothiocyanate [PMID 27344345]; 3-methylcholanthrene [PMID 10640517]; 4,4'-sulfonyldiphenol [PMID 34186270]; 4-hydroxynon-2-enal [PMID 21878322]; 5-fluorouracil [PMID 15205334, 16963839, 17287894]; Bisphenol A glycidylmethacrylate [PMID 21951919]; Bisphenol B [PMID 34186270]; CGP 52608 [PMID 28238834]; Galantamine [PMID 23123248]; Magnolol; N(alpha)-methyl-L-tryptophan [PMID 31054353]; SB 203580 [PMID 21237253]; Sanggenon C [PMID 27702666]; Sanggenon D [PMID 27702666]; acridines [PMID 23123248]; acrolein [PMID 32699268]; acrylamide [PMID 32763439]; aflatoxin B1 [PMID 14600272, 20106945, 21641981, 21813463, 22484513, 23385219 and 1 more]; alpha-pinene [PMID 32699268]; azinphos-methyl [PMID 26790371]; benzo[a]pyrene [PMID 20106945, 21632981, 26001963, 27901495]; bis-4-nitrophenyl phosphate [PMID 23123248]; bisphenol A [PMID 24214726, 25181051, 29275510, 30248606]; bisphenol F [PMID 34186270]; cantharidin [PMID 32726682].
CES2 is affected by chlorpromazine [PMID 27344345]; chlorpyrifos [PMID 26790371]; cisplatin [PMID 21858171, 27392435]; clothianidin [PMID 32201337]; cocaine [PMID 8930175, 12629581]; copper(II) sulfate [PMID 19549813]; cyclosporin A [PMID 20106945, 25562108, 27344345]; cylindrospermopsin [PMID 23726867]; cyproconazole [PMID 29995386]; dexamethasone [PMID 10640517, 15794950]; dextropropoxyphene; diazinon [PMID 22964155]; doxorubicin [PMID 15205334, 25529476]; enilconazole [PMID 32201337]; everolimus [PMID 24727322]; irinotecan [PMID 16963839]; kuwanone G [PMID 27702666]; lead(0) [PMID 19921347]; lipopolysaccharide [PMID 21237253]; loperamide [PMID 15687373, 21951919, 28647665]; methotrexate [PMID 24449571]; methoxsalen [PMID 17003103]; methylarsonous acid [PMID 24625837]; methylmercury chloride [PMID 28001369]; ozone [PMID 32699268].
CES2 is affected by paracetamol [PMID 21420995, 29067470]; paraoxon [PMID 11950785]; perfluorooctanoic acid [PMID 16221955, 19162173, 23978341]; pethidine; phenobarbital [PMID 10640517]; phenylmethanesulfonyl fluoride [PMID 11950785]; physostigmine [PMID 9169443]; piroxicam [PMID 21858171]; quercetin [PMID 21632981]; rifampicin [PMID 10640517, 17003103]; rivastigmine [PMID 23123248]; sunitinib [PMID 31533062]; tacrine [PMID 23123248]; testosterone enanthate [PMID 17440010]; thiacloprid [PMID 32201337]; titanium dioxide [PMID 34973136]; valproic acid [PMID 25979313]; volatile organic compound [PMID 32699268].
CES2 is in a complex with RORA; TP53.